GTF3C4: pathway-derived functional interactions
Reactome functional interaction network. Organism: Homo sapiens.

GTF3C4 is acted on by [expression control] MYC.
GTF3C4 is functionally linked, without direction, to [same complex, shared input] BDP1, BRF1, CRCP, GTF3A, GTF3C1, GTF3C3, GTF3C5, NR3C1, POLR1C, POLR1D, POLR2E, POLR2F, POLR2H, POLR2K, POLR2L, POLR3A, POLR3B, POLR3C, POLR3D, POLR3E, POLR3F, POLR3G, POLR3GL, POLR3H, POLR3K, TBP.
GTF3C4 is functionally linked, without direction, to [same complex] GTF3C2, GTF3C6.